A KEGG ortholog group

[Functional classification]
* KEGG Orthology (KO) > Brite Hierarchies > Protein families: genetic information processing > Chromosome and associated proteins
* Enzymes > 2. Transferases > 2.3  Acyltransferases > 2.3.1  Transferring groups other than aminoacyl groups > 2.3.1.48  histone acetyltransferase
* Chromosome and associated proteins > Eukaryotic type > Histone modification proteins > HATs (histone acetyltransferases)

This ortholog is methyl-CpG-binding domain-containing protein 9.
KEGG ortholog K22768
Symbol: MBD9
EC: 2.3.1.48

[Genes in model organisms]
* Arabidopsis thaliana (thale cress): MBD9
* Oryza sativa japonica (Japanese rice): 4328584

[Cross-references]
* GO: 0004402

[References]
* Peng M et al. AtMBD9: a protein with a methyl-CpG-binding domain regulates flowering time and shoot branching in Arabidopsis. Plant J 46:282-96 (2006) doi:10.1111/j.1365-313X.2006.02691.x
* Yaish MW et al. AtMBD9 modulates Arabidopsis development through the dual epigenetic pathways of DNA methylation and histone acetylation. Plant J 59:123-35 (2009) doi:10.1111/j.1365-313X.2009.03860.x
